Subunit: SCN1B
Organism: Homo sapiens

Complexes listed under this subunit:
SCN4A, SCN1B [PDB; PDB:6agf]
SCN1B, SCN8A [PDB; PDB:8fhd]
SCN1B, SCN9A [PDB; PDB:8xmm, PDB:8j4f]
Nax cation channel complex, SCN1B-SCN4B variant: SCN7A, SCN1B, SCN4B [ComplexPortal; PMID 22473783, 14755292, 35301303, 22992729]
Nax cation channel complex, SCN1B-SCN2B variant: SCN2B, SCN7A, SCN1B [ComplexPortal; PMID 22473783, 14755292, 35301303, 22992729]
Nav1.9 voltage-gated sodium channel complex, SCN1B-SCN4B variant: SCN1B, SCN4B, SCN11A [ComplexPortal; PMID 22473783, 14755292, 22992729]
Nav1.8 voltage-gated sodium channel complex, SCN1B-SCN2B variant: SCN2B, SCN1B, SCN10A [ComplexPortal; PMID 22473783, 14755292, 22992729]
Nav1.9 voltage-gated sodium channel complex, SCN1B-SCN2B variant: SCN2B, SCN1B, SCN11A [ComplexPortal; PMID 22473783, 14755292, 22992729]
Nav1.8 voltage-gated sodium channel complex, SCN1B-SCN4B variant: SCN1B, SCN4B, SCN10A [ComplexPortal; PMID 22473783, 14755292, 22992729]
Nav1.2 voltage-gated sodium channel complex, SCN1B-SCN4B variant: SCN1B, SCN4B, SCN2A [ComplexPortal; PMID 22473783, 18688235, 14755292, 22992729]
Nav1.2 voltage-gated sodium channel complex, SCN1B-SCN2B variant: SCN2B, SCN1B, SCN2A [ComplexPortal; PMID 22473783, 18688235, 14755292, 22992729]
Nav1.1 voltage-gated sodium channel complex, SCN1B-SCN2B variant: SCN2B, SCN1A, SCN1B [ComplexPortal; PMID 22473783, 18688235, 14755292, 22992729]
Nav1.3 voltage-gated sodium channel complex, SCN1B-SCN4B variant: SCN1B, SCN4B, SCN3A [ComplexPortal; PMID 22473783, 18688235, 14755292, 22992729]
Nav1.5 voltage-gated sodium channel complex, SCN1B-SCN2B variant: SCN2B, SCN1B, SCN5A [ComplexPortal; PMID 22992729, 22473783, 14755292, 30190309, 20398673]
Nav1.5 voltage-gated sodium channel complex, SCN1B-SCN4B variant: SCN1B, SCN5A, SCN4B [ComplexPortal; PMID 22992729, 22473783, 14755292, 30190309, 20398673]
Nav1.6 voltage-gated sodium channel complex, SCN1B-SCN4B variant: SCN1B, SCN4B, SCN8A [ComplexPortal; PMID 18688235, 36823201, 22992729, 22473783, 14755292; PDB:8FHD]
Nav1.7 voltage-gated sodium channel complex, SCN1B-SCN4B variant: SCN1B, SCN9A, SCN4B [ComplexPortal; PMID 18688235, 22992729, 37270609, 22473783, 14755292; PDB:8J4F]
Nav1.4 voltage-gated sodium channel complex, SCN1B-SCN4B variant: SCN4A, SCN1B, SCN4B [ComplexPortal; PMID 18688235, 22992729, 22473783, 14755292, 30190309; PDB:6AGF]
Nav1.4 voltage-gated sodium channel complex, SCN1B-SCN2B variant: SCN2B, SCN4A, SCN1B [ComplexPortal; PMID 18688235, 22992729, 22473783, 14755292, 30190309; PDB:6AGF]
Nav1.1 voltage-gated sodium channel complex, SCN1B-SCN4B variant: SCN1A, SCN1B, SCN4B [ComplexPortal; PMID 18688235, 22992729, 33712547, 22473783, 14755292; PDB:7DTD, PDB:EMD-30851]
voltage-gated sodium channel complex: SCN2B, SCN1A, SCN4A, SCN7A, SCN1B, SCN5A, SCN9A, SCN4B, SCN2A, SCN3A, SCN3B, SCN11A, SCN8A, SCN10A [Compleat; PMID 12930796, 9828131, 14500339, 9295116]
Nav1.3 voltage-gated sodium channel complex, SCN1B-SCN2B variant: SCN2B, SCN1B, SCN3A [ComplexPortal, PDB; PMID 18688235, 22992729, 33712547, 22473783, 14755292; PDB:7W7F, PDB:7w7f, PDB:7w77, PDB:7W77]
Nav1.6 voltage-gated sodium channel complex, SCN1B-SCN2B variant: SCN2B, SCN1B, SCN8A [ComplexPortal, PDB; PMID 18688235, 36823201, 22992729, 22473783, 14755292; PDB:8gz2, PDB:8GZ2, PDB:8GZ1, PDB:8FHD, PDB:8gz1]
Nav1.7 voltage-gated sodium channel complex, SCN1B-SCN2B variant: SCN2B, SCN1B, SCN9A [ComplexPortal, PDB; PMID 37330538, 18688235, 22992729, 37270609, 22473783, 14755292, 30765606, 36424527, 35878056; PDB:8I5G, PDB:8i5b, PDB:7xmf, PDB:6j8g, PDB:6J8H, PDB:6J8I, PDB:7w9k, PDB:8I5Y]